FruR regulon
Streptococcus sanguinis SK36, RegPrecise 3

Biological process: Fructose utilization
Effector: Fructose-6-phosphate
Regulator family: DeoR
Regulator locus tag: SSA_1080
Regulog: FruR - Streptococcaceae
Regulator type: Transcription factor
Regulation mode: repressor
Size: 3 genes in 1 operons
Method: comparative genomics reconstruction; positions are relative to the first gene's start codon

Regulated operons:
- fruR-fruB-fruA. Sites: TGGAAGTTTTTGATAGAAAG at -84 (score 5.1); TGATAGAAAGTGCTTGACAT at -74 (score 5.9). Genes: fruR (SSA_1080): Fructose utilization transcriptional regulator FruR, DeoR family; fruB (SSA_1081): 1-phosphofructokinase (EC 2.7.1.56); fruA (SSA_1082): Fructose-specific PTS, EIIABC component (EC 2.7.1.69).
